To Fight or to Grow: The Balancing Role of Ethylene in Plant Abiotic Stress Responses
To Fight or to Grow: The Balancing Role of Ethylene in Plant Abiotic Stress Responses. Hao Chen, et al. Plants (Basel). 2022 Jan;11(1):33. PMC8747122, F1

Schematic overview of ethylene biosynthesis and signaling in Arabidopsis. (A) Ethylene biosynthetic pathway. Amino acid methionine is converted into hormone ethylene by three families of enzymes, SAM synthetases that produce S-adenosyl-methionine out of methionine, ACC synthases that make 1-aminocyclopropane-1-carboxylic acid, and ACC oxidases that generate ethylene. Ethylene then diffuses out of and into plant cells. (B) Ethylene signaling pathway in the absence of ethylene. Ethylene receptors ETR1, ETR2, ERS1, ERS2, and EIN4 localized in the ER membrane activate CTR1 kinase, which in turn phosphorylates the C-terminal end of EIN2 (EIN2-CEND) and turns EIN2 off. The mRNAs for F-box proteins EBF1 and EBF2 are translated and target the master transcriptional regulators of ethylene signaling, EIN3 and EIL1, to proteasomes for protein turnover, thus preventing ethylene responses. (C) Ethylene signaling pathway in the presence of ethylene. Ethylene binding to the receptors shuts them off, CTR1 is inactivated, EIN2 is dephosphorylated and is cleaved by an unknown protease, thus releasing EIN2-CEND that functions in the cytoplasm and in the nucleus. In the cytosol, EIN2-CEND recruits EBF1 and EBF2 mRNAs to the P-bodies and inhibits their translation. In the nucleus, EIN2-CEND directly or indirectly potentiates the activity of EIN3 and EIL1. Ethylene-triggered stabilization of the EIN3/EIL1 transcription factors leads to the transcriptional regulation of multiple target genes, including induction of several members of the ERF gene family that encode transcription factors of the second tier of the ethylene response that propagate the EIN3/EIL1-triggered transcriptional programs. Positive interactions such as activation, production, and stabilization are represented with lines that end in an arrowhead →. Negative interactions such as inactivation and repression are represented by lines that end in a hammerhead ⊣. Images were created with BioRender.

Automatic matches of the figure's words to Homo sapiens gene names (unchecked): EBF1, EBF2, CELF3, MECR, SEC22B, PSMA1, PSMA2, PSMA3, PSMA4, PSMA5, PSMA6, PSMA7, PSMA8, PSMB1, PSMB10, PSMB2, PSMB3, PSMB4, PSMB5, PSMB6, PSMB7, PSMB8, PSMB9, PSMC1, PSMC2, PSMC3, PSMC4, PSMC5, PSMC6, PSMD1, PSMD10, PSMD11, PSMD12, PSMD13, PSMD14, PSMD2, PSMD3, PSMD4, PSMD5, PSMD6, PSMD7, PSMD8, PSMD9, PSME1, PSME2, PSME3, PSMF1, SEM1, USP5, ACACA, BMS1, ACACB, CALCR, SLC31A1, CCDC174, ERVK-8, ERVK-10, ERVK-9, ERVK-21, ERVK-18, ERVK-25, ERVK-24, ERVK-19
